MNXR137815: rhamnosyltransferase chain B

Reaction: dTDP-4-dehydro-beta-L-rhamnose (MNXM1104310) + 3-hydroxydecanoyl-3-hydroxydecanoate (MNXM36513) = dTDP (MNXM152) + L-rhamnosyl-3-hydroxydecanoyl-3-hydroxydecanoate (MNXM738627)
Not balanced or not checked.
Compounds:
- dTDP-4-dehydro-beta-L-rhamnose (MNXM1104310; chebi:62830), C16H22N2O15P2, charge -2, SMILES CC1=CN([C@H]2C[C@H](O)[C@@H](COP(=O)([O-])OP(=O)([O-])O[C@H]3O[C@@H](C)C(=O)[C@@H](O)[C@H]3O)O2)C(=O)NC1=O
- 3-hydroxydecanoyl-3-hydroxydecanoate (MNXM36513; chebi:62239), C20H37O5, charge -1, SMILES CCCCCCCC(O)CC(=O)OC(CCCCCCC)CC(=O)[O-]
- dTDP (MNXM152; chebi:58369), C10H13N2O11P2, charge -3, SMILES CC1=CN([C@H]2C[C@H](O)[C@@H](COP(=O)([O-])OP(=O)([O-])[O-])O2)C(=O)NC1=O
- L-rhamnosyl-3-hydroxydecanoyl-3-hydroxydecanoate (MNXM738627; seedM:cpd17081)

The same reaction in each source database:
- ModelSEED rxn13903 (rhamnosyltransferase chain B; RHLB): 2 H+ + dTDP-4-oxo-L-rhamnose + 3-hydroxydecanoyl-3-hydroxydecanoate = dTDP + L-rhamnosyl-3-hydroxydecanoyl-3-hydroxydecanoate
